RHEA:57168: (R)-2-hydroxyglutarate + FAD + H(+) = FADH2 + 2-oxoglutarate

Participants:
- (R)-2-hydroxyglutarate [(R)-2-hydroxyglutarate(2−)]: CHEBI:15801; formula C5H6O5, charge -2; SMILES O=C([O-])CC[C@@H](O)C(=O)[O-]
- FAD [FAD(3−)]: CHEBI:57692; formula C27H30N9O15P2, charge -3; SMILES Cc1cc2nc3c(=O)[n-]c(=O)nc-3n(C[C@H](O)[C@H](O)[C@H](O)COP(=O)([O-])OP(=O)([O-])OC[C@H]3O[C@@H](n4cnc5c(N)ncnc54)[C@H](O)[C@@H]3O)c2cc1C
- H(+) [hydron]: CHEBI:15378; formula H, charge 1; SMILES [H+]
- FADH2 [FADH2(2−)]: CHEBI:58307; formula C27H33N9O15P2, charge -2; SMILES Cc1cc2c(cc1C)N(C[C@H](O)[C@H](O)[C@H](O)COP(=O)([O-])OP(=O)([O-])OC[C@H]1O[C@@H](n3cnc4c(N)ncnc43)[C@H](O)[C@@H]1O)c1[nH]c(=O)[nH]c(=O)c1N2
- 2-oxoglutarate [2-oxoglutarate(2−)]: CHEBI:16810; formula C5H4O5, charge -2; SMILES O=C([O-])CCC(=O)C(=O)[O-]
Reaction SMILES (left to right): O=C([O-])CC[C@@H](O)C(=O)[O-].CC1=CC2=C(C=C1C)N(C[C@H](O)[C@H](O)[C@H](O)COP(=O)([O-])OP(=O)([O-])OC[C@H]1O[C@@H](N3C=NC4=C3N=CN=C4N)[C@H](O)[C@@H]1O)C1=NC(=O)[N-]C(=O)C1=N2.[H+]>>CC1=CC2=C(C=C1C)N(C[C@H](O)[C@H](O)[C@H](O)COP(=O)([O-])OP(=O)([O-])OC[C@H]1O[C@@H](N3C=NC4=C3N=CN=C4N)[C@H](O)[C@@H]1O)C1=C(N2)C(=O)NC(=O)N1.O=C([O-])CCC(=O)C(=O)[O-]
Status: approved, chemically balanced.
Gene Ontology function: GO:0051990 (R)-2-hydroxyglutarate dehydrogenase activity
Cross-references: Reactome R-HSA-880007.5
Specific form of: 2-hydroxyglutarate + FAD + H(+) = FADH2 + 2-oxoglutarate (RHEA:25261); (R)-2-hydroxyglutarate + A = 2-oxoglutarate + AH2 (RHEA:38295)

Literature: PMID:23334546, PMID:15070399
